Pathway figure: Signalling pathway in a cardiomyocyte with lamin A/C variant factors such as pERK1/2, pSmad1/2, and TEAD1 affect the gene expression of LMNA mutant cells
Paper: The Pathogenic Mechanisms of and Novel Therapies for Lamin A/C-Related Dilated Cardiomyopathy Based on Patient-Specific Pluripotent Stem Cell Platforms and Animal Models. Xin-Yi Wu, et al. Pharmaceuticals (Basel). 2024 Aug;17(8). PMC11357512, F2
Possible Homo sapiens genes, matched automatically to the figure's text: PDGFRB, TEAD1, CAMK2D, TRPV4, RYR2

Caption: Schematic diagram of signalling pathway in a cardiomyocyte with lamin A/C variant factors such as pERK1/2, pSmad1/2, and TEAD1 affect the gene expression of LMNA mutant cells. Dysregulation of gene expression from mutant alleles causes apoptosis and fibrosis. Also, activation of pMEK1/2 and pERK1/2 disrupts sarcomeres or mitochondria, resulting in contractile dysfunction or apoptosis of LMNA mutants, respectively (shown in A&B). Nonetheless, the signalling pathways in LMNA-mutant-affecting arrhythmias remain unclear
